A compound

## Properties
  Sequence: His Ser Asp Gly Ile Phe Thr Asp Ser Tyr Ser Arg Tyr Arg Lys Gln Met Ala Val Lys Lys Tyr Leu Ala Ala Val Leu Gly Lys Arg Tyr Lys Gln Arg Val Lys Asn Lys-NH2
  Type: Peptide
  Organism: Homo sapiens

## Classification
  Bioactive peptides > Hypothalamic hormones > Pituitary adenylate cyclase-activating peptide

Name of this compound: Pituitary adenylate cyclase-activating peptide-38
KEGG compound C16088
Also called: PACAP-38

## Cross-references
  PubChem: 47205398
  ChEBI: 80302
  NIKKAJI: J1.004.032I
